Detirelix acetate (USAN)
KEGG drug D03701

Properties:
  Formula: C78H105ClN18O13. (C2H4O2)2
  Exact mass: 1656.822
  Mol weight: 1658.338

Efficacy:
  Gonadotropin-releasing hormone antagonist

Targets:
  GNRH1 (LHRH)

Pathways of the targets:
  GnRH signaling pathway (hsa04912)

Classification:
  Target-based classification of drugs > Not elsewhere classified > Organismal systems > Endocrine system > GNRH1 (LHRH)

Comment:
  pituitary hormone-release inhibiting peptide

Cross-references:
  CAS: 102583-46-0
  PubChem: 47205886
